Organism: Ehrlichia canis (strain Jake)

Sub-pathway: L-arginine from L-ornithine and carbamoyl phosphate
Step 2 of 3: Argininosuccinate synthase, gene argG (Ecaj_0367), UniProt Q3YS95, EC 6.3.4.5
  L-citrulline + L-aspartate + ATP = 2-(N(omega)-L-arginino)succinate + AMP + diphosphate + H(+) [RHEA:10932]
  Location: Cytoplasm
  Evidence for the pathway: by sequence model
Step 3 of 3: Argininosuccinate lyase, gene argH (Ecaj_0180), UniProt Q3YSS4, EC 4.3.2.1
  2-(N(omega)-L-arginino)succinate = fumarate + L-arginine [RHEA:24020]
  Location: Cytoplasm
  Evidence for the pathway: by sequence model

Sub-pathway: N(2)-acetyl-L-ornithine from L-glutamate
Step 2 of 4: Acetylglutamate kinase, gene argB (Ecaj_0444), UniProt Q3YS21, EC 2.7.2.8
  N-acetyl-L-glutamate + ATP = N-acetyl-L-glutamyl 5-phosphate + ADP [RHEA:14629]
  Location: Cytoplasm
  Evidence for the pathway: by sequence model
Step 3 of 4: N-acetyl-gamma-glutamyl-phosphate reductase, gene argC (Ecaj_0820), UniProt Q3YR04, EC 1.2.1.38
  N-acetyl-L-glutamate 5-semialdehyde + phosphate + NADP(+) = N-acetyl-L-glutamyl 5-phosphate + NADPH + H(+) [RHEA:21588]
  Location: Cytoplasm
  Evidence for the pathway: by sequence model

Pathway: L-arginine biosynthesis (amino-acid biosynthesis) in Ehrlichia canis (strain Jake).
